IL4-mediated signaling events (part 1 of 2)
Source: NCI Pathway Interaction Database, through Pathway Commons. Organism: Homo sapiens.
Genes (94): ABI1, ABI2, ADAP1, AICDA, AKT1, AKT2, AKT3, ALOX15, APC, ARAP3, ARF6, ARG1, ARHGEF4, BCL2L1, BCL6, BRK1, BTK, CBL, CCL11, CCL17, CCL26, CD40LG, CD74, CEBPB, COL1A1, COL1A2, CYFIP2, CYTH1, CYTH2, CYTH3, DOK1, DOK2, EGR2, EPS8, ETS1, FCER2, FES, GAB1, GRB2, GSN, GTF3A, HMGA1, HRAS, IGHE, IGHG1, IGHG3, IL10, IL13RA1, IL13RA2, IL2RG, IL4, IL4R, IL5, INPP5D, IRF4, IRS1, IRS2, ITGB3, ITK, JAK1, JAK2, JAK3, LTA, MAPK14, MTOR, MYB, MYBL1, NCKAP1, OPRM1, PARP14, PDPK1, PIGR, PIK3CA, PIK3R1, PTPN6, RAC1, RETNLB, RPS6KB1, SELP, SGK1, SHC1, SOCS1, SOCS3, SOCS5, SOS1, SPI1, STAT5A, STAT5B, STAT6, TFF3, THY1, VAV2, WASF1, WASF2
Small molecules (2): GTP; sphingosine 1-phosphate
These relations were computed from reaction records, so a cited paper may support only one of the underlying steps.

Relations between its molecules:
- GTP affects AKT1 [PMID 8524413, 8617294, 8978681, 9065430, 9108028, 9109420 and 14 more]; MAPK14 [PMID 7592586, 7693711, 7839144, 7914033, 7997261, 8622669 and 35 more]; MTOR [PMID 10843732, 11352916, 12820960, 12869586, 14653992, 17277771 and 8 more].
- sphingosine 1-phosphate affects MAPK14 [PMID 7592586, 7693711, 7839144, 7914033, 7997261, 8622669 and 17 more].
- AKT1 changes the state of MTOR [PMID 1614535, 10499523, 10567225, 10843732, 10910062, 11352916 and 154 more].
- Each of CBL, PTPN6 changes the state of PIK3CA [PMID 7499365, 7675087, 8916957, 9065461, 9414268, 11160325 and 2 more].
- FES changes the state of PIK3CA, PIK3R1 [PMID 7499365, 7508938, 7675087, 8223433, 8916957, 9065461 and 14 more].
- GAB1 changes the state of ABI1 [PMID 1374684, 1381348, 1652056, 2466336, 2833705, 7543144 and 163 more]; ABI2, WASF1 [PMID 1374684, 1381348, 1652056, 2466336, 2833705, 7543144 and 151 more]; ADAP1 [PMID 1652056, 7982920, 8052307, 9029085, 9307042, 9593664 and 24 more]; AKT1 [PMID 1374684, 1381348, 1652056, 2466336, 2833705, 7543144 and 193 more]; AKT2 [PMID 1374684, 1381348, 1652056, 2466336, 2833705, 7543144 and 149 more]; AKT3 [PMID 1374684, 1381348, 1652056, 2466336, 2833705, 7543144 and 144 more]; APC, ARHGEF4 [PMID 1652056, 7982920, 8052307, 9029085, 9307042, 9593664 and 24 more]; ARAP3 [PMID 1652056, 7982920, 8052307, 9029085, 9307042, 9593664 and 24 more]; ARF6 [PMID 1652056, 7982920, 8052307, 9029085, 9307042, 9593664 and 27 more]; BRK1, CYFIP2, NCKAP1, WASF2 [PMID 1374684, 1381348, 1652056, 2466336, 2833705, 7543144 and 159 more]; BTK [PMID 1374684, 1381348, 1652056, 2466336, 2833705, 7543144 and 159 more]; CYTH1 [PMID 1652056, 7982920, 8052307, 9029085, 9072969, 9307042 and 25 more]; CYTH2 [PMID 1652056, 7982920, 8052307, 9029085, 9072969, 9307042 and 27 more]; CYTH3 [PMID 1652056, 7982920, 8052307, 9029085, 9072969, 9307042 and 28 more]; DOK1 [PMID 1652056, 7982920, 8052307, 9029085, 9307042, 9593664 and 25 more]; EPS8 [PMID 1652056, 7982920, 8052307, 9029085, 9307042, 9593664 and 29 more]; GSN [PMID 1652056, 7982920, 8052307, 8744948, 9029085, 9307042 and 24 more]; HRAS [PMID 1549362, 1652056, 2116237, 2121370, 2833817, 7637787 and 55 more]; ITK [PMID 1374684, 1381348, 1652056, 2466336, 2833705, 7543144 and 147 more]; MTOR [PMID 1652056, 7982920, 8052307, 9029085, 9307042, 9593664 and 27 more]; PDPK1 [PMID 1374684, 1381348, 1652056, 2466336, 2833705, 7543144 and 147 more]; PIK3CA [PMID 1375946, 1381348, 1652056, 1718989, 7499247, 7513258 and 70 more]; RAC1 [PMID 1374684, 1381348, 1652056, 2466336, 2833705, 7479768 and 354 more]; SGK1 [PMID 1652056, 7982920, 8052307, 9029085, 9307042, 9593664 and 25 more]; SOS1 [PMID 1374684, 1381348, 1652056, 2466336, 2833705, 7543144 and 167 more]; VAV2 [PMID 1374684, 1381348, 1652056, 2466336, 2833705, 7543144 and 155 more].
- GRB2 changes the state of ABI1 [PMID 1372019, 1374684, 1381348, 1652056, 2466336, 2833705 and 168 more]; ABI2, WASF1 [PMID 1372019, 1374684, 1381348, 1652056, 2466336, 2833705 and 156 more]; ADAP1 [PMID 1652056, 7982920, 8052307, 9029085, 9307042, 9593664 and 24 more]; AKT1 [PMID 1372019, 1374684, 1381348, 1652056, 2466336, 2833705 and 198 more]; AKT2 [PMID 1372019, 1374684, 1381348, 1652056, 2466336, 2833705 and 154 more]; AKT3 [PMID 1372019, 1374684, 1381348, 1652056, 2466336, 2833705 and 149 more]; APC, ARHGEF4 [PMID 1652056, 7982920, 8052307, 9029085, 9307042, 9593664 and 24 more]; ARAP3 [PMID 1652056, 7982920, 8052307, 9029085, 9307042, 9593664 and 24 more]; ARF6 [PMID 1652056, 7982920, 8052307, 9029085, 9307042, 9593664 and 27 more]; BRK1, CYFIP2, NCKAP1, WASF2 [PMID 1372019, 1374684, 1381348, 1652056, 2466336, 2833705 and 164 more]; BTK [PMID 1372019, 1374684, 1381348, 1652056, 2466336, 2833705 and 157 more]; CYTH1 [PMID 1652056, 7982920, 8052307, 9029085, 9072969, 9307042 and 25 more]; CYTH2 [PMID 1652056, 7982920, 8052307, 9029085, 9072969, 9307042 and 27 more]; CYTH3 [PMID 1652056, 7982920, 8052307, 9029085, 9072969, 9307042 and 28 more]; DOK1 [PMID 1652056, 7982920, 8052307, 9029085, 9307042, 9593664 and 26 more]; EPS8, SOS1 [PMID 1652056, 7982920, 8052307, 9029085, 9307042, 9593664 and 29 more]; GAB1 [PMID 1652056, 7982920, 8052307, 9029085, 9307042, 9593664 and 33 more]; GSN [PMID 1652056, 7982920, 8052307, 8744948, 9029085, 9307042 and 24 more]; HRAS [PMID 1371879, 1377053, 1379346, 1460037, 1532814, 1549362 and 247 more]; ITK [PMID 1652056, 7518558, 7982920, 8052307, 8629002, 8630736 and 29 more]; MTOR [PMID 1614535, 1652056, 7982920, 8052307, 9029085, 9307042 and 30 more]; PDPK1 [PMID 1372019, 1374684, 1381348, 1652056, 2466336, 2833705 and 151 more]; PIK3CA [PMID 1375946, 1381348, 1652056, 1718989, 7499247, 7513258 and 62 more]; RAC1 [PMID 1372019, 1374684, 1381348, 1652056, 2466336, 2833705 and 328 more]; SGK1 [PMID 1652056, 7982920, 8052307, 9029085, 9307042, 9593664 and 25 more]; VAV2 [PMID 1372019, 1374684, 1381348, 1652056, 2466336, 2833705 and 150 more].
- HRAS changes the state of ABI1 [PMID 1652056, 7982920, 8052307, 9029085, 9307042, 9593664 and 38 more]; ABI2, WASF1 [PMID 1652056, 7982920, 8052307, 9029085, 9307042, 9593664 and 25 more]; ADAP1 [PMID 1652056, 7982920, 8052307, 9029085, 9307042, 9593664 and 24 more]; AKT1 [PMID 1652056, 7637810, 7982920, 8052307, 8524413, 8617294 and 63 more]; AKT2, AKT3 [PMID 1652056, 7982920, 8052307, 9029085, 9307042, 9512493 and 24 more]; APC, ARHGEF4 [PMID 1652056, 7982920, 8052307, 9029085, 9307042, 9593664 and 24 more]; ARAP3 [PMID 1652056, 7982920, 8052307, 9029085, 9307042, 9593664 and 24 more]; ARF6 [PMID 1652056, 7982920, 8052307, 9029085, 9307042, 9593664 and 27 more]; BRK1, CYFIP2, NCKAP1 [PMID 1652056, 7982920, 8052307, 9029085, 9307042, 9593664 and 35 more]; BTK, ITK [PMID 1652056, 7982920, 8052307, 9029085, 9307042, 9326591 and 24 more]; CYTH1 [PMID 1652056, 7982920, 8052307, 9029085, 9072969, 9307042 and 25 more]; CYTH2 [PMID 1652056, 7982920, 8052307, 9029085, 9072969, 9307042 and 27 more]; CYTH3 [PMID 1652056, 7982920, 8052307, 9029085, 9072969, 9307042 and 28 more]; DOK1 [PMID 1652056, 7982920, 8052307, 9029085, 9307042, 9593664 and 25 more]; EPS8, SOS1 [PMID 1652056, 7982920, 8052307, 9029085, 9307042, 9593664 and 29 more]; GAB1 [PMID 1652056, 7982920, 8052307, 9029085, 9307042, 9593664 and 28 more]; GSN [PMID 1652056, 7982920, 8052307, 8744948, 9029085, 9307042 and 24 more]; MTOR [PMID 1652056, 7982920, 8052307, 9029085, 9307042, 9593664 and 27 more]; PDPK1 [PMID 1652056, 7982920, 8052307, 9029085, 9307042, 9593664 and 25 more]; PIK3CA [PMID 1375946, 1381348, 1652056, 1718989, 7499247, 7513258 and 55 more]; RAC1 [PMID 1652056, 7627555, 7982920, 8052307, 9029085, 9307042 and 67 more]; SGK1 [PMID 1652056, 7982920, 8052307, 9029085, 9307042, 9593664 and 25 more]; VAV2 [PMID 1652056, 7982920, 8052307, 9029085, 9307042, 9438848 and 25 more]; WASF2 [PMID 1652056, 7982920, 8052307, 9029085, 9307042, 9593664 and 34 more].
- IL13RA1 changes the state of STAT6 [PMID 7544011, 7760829, 8085155, 8602264, 8609418, 9852037 and 4 more].
- IL2RG changes the state of ABI1 [PMID 1652056, 7982920, 8052307, 9029085, 9307042, 9593664 and 38 more]; ABI2, WASF1 [PMID 1652056, 7982920, 8052307, 9029085, 9307042, 9593664 and 25 more]; ADAP1 [PMID 1652056, 7982920, 8052307, 9029085, 9307042, 9593664 and 24 more]; AKT1 [PMID 1652056, 7637810, 7982920, 8052307, 8524413, 8617294 and 63 more]; AKT2, AKT3 [PMID 1652056, 7982920, 8052307, 9029085, 9307042, 9512493 and 24 more]; APC, ARHGEF4 [PMID 1652056, 7982920, 8052307, 9029085, 9307042, 9593664 and 24 more]; ARAP3 [PMID 1652056, 7982920, 8052307, 9029085, 9307042, 9593664 and 24 more]; ARF6 [PMID 1652056, 7982920, 8052307, 9029085, 9307042, 9593664 and 27 more]; BRK1, CYFIP2, NCKAP1 [PMID 1652056, 7982920, 8052307, 9029085, 9307042, 9593664 and 35 more]; BTK, ITK [PMID 1652056, 7982920, 8052307, 9029085, 9307042, 9326591 and 24 more]; CYTH1 [PMID 1652056, 7982920, 8052307, 9029085, 9072969, 9307042 and 25 more]; CYTH2 [PMID 1652056, 7982920, 8052307, 9029085, 9072969, 9307042 and 27 more]; CYTH3 [PMID 1652056, 7982920, 8052307, 9029085, 9072969, 9307042 and 28 more]; DOK1 [PMID 1652056, 7982920, 8052307, 9029085, 9307042, 9593664 and 25 more]; EPS8, SOS1 [PMID 1652056, 7982920, 8052307, 9029085, 9307042, 9593664 and 29 more]; ETS1 [PMID 15199062]; GAB1 [PMID 1652056, 7982920, 8052307, 9029085, 9307042, 9593664 and 28 more]; GSN [PMID 1652056, 7982920, 8052307, 8744948, 9029085, 9307042 and 24 more]; HRAS [PMID 1371879, 1377053, 1460037, 1532814, 1549362, 1569084 and 160 more]; MTOR [PMID 1652056, 7982920, 8052307, 9029085, 9307042, 9593664 and 27 more]; PDPK1 [PMID 1652056, 7982920, 8052307, 9029085, 9307042, 9593664 and 25 more]; PIK3CA [PMID 1652056, 7499365, 7629060, 7675087, 7982920, 8034624 and 39 more]; PIK3R1 [PMID 7499365, 7629060, 7675087, 8034624, 8916957, 9065461 and 11 more]; RAC1 [PMID 1652056, 7627555, 7982920, 8052307, 9029085, 9307042 and 67 more]; SGK1 [PMID 1652056, 7982920, 8052307, 9029085, 9307042, 9593664 and 25 more]; STAT5A, STAT5B [PMID 7479881, 7489741, 7543676, 7568001, 7719937, 7719938 and 21 more]; STAT6 [PMID 7544011, 7574495, 7760829, 8085155, 8602264, 8609418 and 8 more]; VAV2 [PMID 1652056, 7982920, 8052307, 9029085, 9307042, 9438848 and 25 more]; WASF2 [PMID 1652056, 7982920, 8052307, 9029085, 9307042, 9593664 and 34 more].
- IL4 changes the state of ETS1 [PMID 15199062]; PIK3CA [PMID 7499365, 7675087, 8916957, 9065461, 9414268, 11160325 and 2 more]; STAT6 [PMID 7544011, 7574495, 7760829, 8085155, 8602264, 8609418 and 10 more].
- IL4R changes the state of ETS1 [PMID 15199062]; PIK3CA [PMID 7499365, 7675087, 8916957, 9065461, 9414268, 11160325 and 2 more]; STAT6 [PMID 7544011, 7574495, 7760829, 8085155, 8602264, 8609418 and 8 more].
- IRS1 changes the state of PIK3CA, PIK3R1 [PMID 1375946, 1381348, 1718989, 7499247, 7499365, 7513258 and 36 more].
- IRS2 changes the state of PIK3CA, PIK3R1 [PMID 1375946, 1381348, 1718989, 7499247, 7499365, 7513258 and 35 more].
- JAK1 changes the state of ABI1 [PMID 1652056, 7982920, 8052307, 9029085, 9307042, 9593664 and 38 more]; ABI2, WASF1 [PMID 1652056, 7982920, 8052307, 9029085, 9307042, 9593664 and 25 more]; ADAP1 [PMID 1652056, 7982920, 8052307, 9029085, 9307042, 9593664 and 24 more]; AKT1 [PMID 1652056, 7637810, 7982920, 8052307, 8524413, 8617294 and 66 more]; AKT2, AKT3 [PMID 1652056, 7982920, 8052307, 9029085, 9307042, 9512493 and 27 more]; APC, ARHGEF4 [PMID 1652056, 7982920, 8052307, 9029085, 9307042, 9593664 and 24 more]; ARAP3 [PMID 1652056, 7982920, 8052307, 9029085, 9307042, 9593664 and 24 more]; ARF6 [PMID 1652056, 7982920, 8052307, 9029085, 9307042, 9593664 and 27 more]; BRK1, CYFIP2, NCKAP1 [PMID 1652056, 7982920, 8052307, 9029085, 9307042, 9593664 and 35 more]; BTK [PMID 1652056, 7530500, 7982920, 8052307, 9029085, 9178903 and 26 more]; CYTH1 [PMID 1652056, 7982920, 8052307, 9029085, 9072969, 9307042 and 25 more]; CYTH2 [PMID 1652056, 7982920, 8052307, 9029085, 9072969, 9307042 and 27 more]; CYTH3 [PMID 1652056, 7982920, 8052307, 9029085, 9072969, 9307042 and 28 more]; DOK1 [PMID 1652056, 7982920, 8052307, 9029085, 9307042, 9593664 and 25 more]; EPS8 [PMID 1652056, 7982920, 8052307, 9029085, 9307042, 9593664 and 29 more]; ETS1 [PMID 15199062]; GAB1 [PMID 1652056, 7982920, 8052307, 9029085, 9307042, 9593664 and 30 more]; GSN [PMID 1652056, 7982920, 8052307, 8744948, 9029085, 9307042 and 24 more]; HRAS [PMID 1371879, 1377053, 1460037, 1532814, 1549362, 1569084 and 160 more]; ITK [PMID 1652056, 7982920, 8052307, 9029085, 9307042, 9326591 and 24 more]; MTOR [PMID 1652056, 7982920, 8052307, 9029085, 9307042, 9593664 and 27 more]; PDPK1 [PMID 1652056, 7982920, 8052307, 9029085, 9307042, 9593664 and 25 more]; PIK3CA [PMID 1375946, 1381348, 1652056, 1718989, 7499247, 7499365 and 71 more]; PIK3R1 [PMID 1375946, 1381348, 1718989, 7499247, 7499365, 7513258 and 43 more]; RAC1 [PMID 1652056, 7627555, 7982920, 8052307, 9029085, 9307042 and 67 more]; SGK1 [PMID 1652056, 7982920, 8052307, 9029085, 9307042, 9593664 and 25 more]; SOS1 [PMID 1652056, 7982920, 8052307, 9029085, 9307042, 9593664 and 31 more]; STAT5A [PMID 7479881, 7489741, 7521688, 7543676, 7568001, 7719937 and 164 more]; STAT5B [PMID 7479881, 7489741, 7521688, 7543676, 7568001, 7719937 and 36 more]; STAT6 [PMID 7544011, 7574495, 7760829, 8085155, 8602264, 8609418 and 16 more].
- JAK1 changes the state of VAV2 [PMID 1652056, 7982920, 8052307, 9029085, 9307042, 9438848 and 25 more]; WASF2 [PMID 1652056, 7982920, 8052307, 9029085, 9307042, 9593664 and 34 more].
- JAK2 changes the state of PIK3CA [PMID 1375946, 1381348, 1718989, 7499247, 7499365, 7508938 and 58 more]; PIK3R1 [PMID 1375946, 1381348, 1718989, 7499247, 7499365, 7508938 and 59 more]; STAT6 [PMID 7544011, 7574495, 7760829, 8085155, 8602264, 8609418 and 9 more].
- JAK3 changes the state of ABI1 [PMID 1652056, 7982920, 8052307, 9029085, 9307042, 9593664 and 38 more]; ABI2, WASF1 [PMID 1652056, 7982920, 8052307, 9029085, 9307042, 9593664 and 25 more]; ADAP1 [PMID 1652056, 7982920, 8052307, 9029085, 9307042, 9593664 and 24 more]; AKT1 [PMID 1652056, 7637810, 7982920, 8052307, 8524413, 8617294 and 66 more]; AKT2, AKT3 [PMID 1652056, 7982920, 8052307, 9029085, 9307042, 9512493 and 27 more]; APC, ARHGEF4 [PMID 1652056, 7982920, 8052307, 9029085, 9307042, 9593664 and 24 more]; ARAP3 [PMID 1652056, 7982920, 8052307, 9029085, 9307042, 9593664 and 24 more]; ARF6 [PMID 1652056, 7982920, 8052307, 9029085, 9307042, 9593664 and 27 more]; BRK1, CYFIP2, NCKAP1 [PMID 1652056, 7982920, 8052307, 9029085, 9307042, 9593664 and 35 more]; BTK, ITK [PMID 1652056, 7982920, 8052307, 9029085, 9307042, 9326591 and 24 more]; CYTH1 [PMID 1652056, 7982920, 8052307, 9029085, 9072969, 9307042 and 25 more]; CYTH2 [PMID 1652056, 7982920, 8052307, 9029085, 9072969, 9307042 and 27 more]; CYTH3 [PMID 1652056, 7982920, 8052307, 9029085, 9072969, 9307042 and 28 more]; DOK1 [PMID 1652056, 7982920, 8052307, 9029085, 9307042, 9593664 and 25 more]; EPS8, SOS1 [PMID 1652056, 7982920, 8052307, 9029085, 9307042, 9593664 and 29 more]; ETS1 [PMID 15199062]; GAB1 [PMID 1652056, 7982920, 8052307, 9029085, 9307042, 9593664 and 28 more]; GSN [PMID 1652056, 7982920, 8052307, 8744948, 9029085, 9307042 and 24 more]; HRAS [PMID 1371879, 1377053, 1460037, 1532814, 1549362, 1569084 and 160 more]; MTOR [PMID 1652056, 7982920, 8052307, 9029085, 9307042, 9593664 and 27 more]; PDPK1 [PMID 1652056, 7982920, 8052307, 9029085, 9307042, 9593664 and 25 more]; PIK3CA [PMID 1652056, 7499365, 7629060, 7675087, 7982920, 8034624 and 39 more]; PIK3R1 [PMID 7499365, 7629060, 7662955, 7675087, 8034624, 8916957 and 13 more]; RAC1 [PMID 1652056, 7627555, 7982920, 8052307, 9029085, 9307042 and 67 more]; SGK1 [PMID 1652056, 7982920, 8052307, 9029085, 9307042, 9593664 and 25 more]; STAT5A [PMID 7479881, 7489741, 7543676, 7568001, 7719937, 7719938 and 156 more]; STAT5B [PMID 7479881, 7489741, 7543676, 7568001, 7719937, 7719938 and 26 more]; STAT6 [PMID 7544011, 7574495, 7760829, 8085155, 8602264, 8609418 and 12 more]; VAV2 [PMID 1652056, 7982920, 8052307, 9029085, 9307042, 9438848 and 25 more]; WASF2 [PMID 1652056, 7982920, 8052307, 9029085, 9307042, 9593664 and 34 more].
- MTOR changes the state of RPS6KB1 [PMID 1496022, 1614535, 7489717, 7528328, 7545671, 7760801 and 326 more].
- PDPK1 changes the state of AKT1 [PMID 7637810, 8524413, 8617294, 8978681, 9065430, 9094314 and 1405 more].
- PIK3CA changes the state of ABI1 [PMID 1374684, 1381348, 1652056, 2466336, 2833705, 7543144 and 164 more]; ABI2, WASF1 [PMID 1374684, 1381348, 1652056, 2466336, 2833705, 7543144 and 152 more]; ADAP1 [PMID 1652056, 7982920, 8052307, 8744948, 9029085, 9307042 and 26 more]; AKT1 [PMID 1374684, 1381348, 1652056, 2466336, 2833705, 7543144 and 701 more]; AKT2 [PMID 1374684, 1381348, 1652056, 2466336, 2833705, 7543144 and 152 more]; AKT3 [PMID 1374684, 1381348, 1652056, 2466336, 2833705, 7543144 and 145 more]; APC, ARHGEF4 [PMID 1652056, 7982920, 8052307, 8744948, 9029085, 9307042 and 26 more]; ARAP3 [PMID 1652056, 7982920, 8052307, 8744948, 9029085, 9307042 and 26 more]; ARF6 [PMID 1652056, 7982920, 8052307, 8744948, 9029085, 9307042 and 40 more]; BRK1, CYFIP2, NCKAP1, WASF2 [PMID 1374684, 1381348, 1652056, 2466336, 2833705, 7543144 and 160 more]; BTK [PMID 1374684, 1381348, 1652056, 2466336, 2833705, 7543144 and 164 more]; CYTH1 [PMID 1652056, 7982920, 8052307, 8744948, 9029085, 9072969 and 27 more]; CYTH2 [PMID 1652056, 7982920, 8052307, 8744948, 9029085, 9072969 and 29 more]; CYTH3 [PMID 1652056, 7982920, 8052307, 8744948, 9029085, 9072969 and 30 more]; DOK1 [PMID 1652056, 7982920, 8052307, 8744948, 9029085, 9307042 and 27 more]; EPS8 [PMID 1652056, 7982920, 8052307, 8744948, 9029085, 9307042 and 31 more]; GAB1 [PMID 1374684, 1381348, 1652056, 2466336, 2833705, 7543144 and 148 more]; GSN [PMID 1652056, 7982920, 8052307, 8744948, 9029085, 9307042 and 25 more]; HRAS [PMID 1549362, 1652056, 2116237, 2121370, 2833817, 7637787 and 57 more]; ITK [PMID 1374684, 1381348, 1652056, 2466336, 2833705, 7543144 and 148 more]; MTOR [PMID 1652056, 7982920, 8052307, 8744948, 9029085, 9307042 and 29 more]; PDPK1 [PMID 1374684, 1381348, 1652056, 2466336, 2833705, 7543144 and 148 more]; RAC1 [PMID 1374684, 1381348, 1652056, 2466336, 2833705, 7543144 and 277 more]; SGK1 [PMID 1652056, 7982920, 8052307, 8744948, 9029085, 9307042 and 27 more]; SOS1 [PMID 1374684, 1381348, 1652056, 2466336, 2833705, 7543144 and 168 more]; VAV2 [PMID 1374684, 1381348, 1652056, 2466336, 2833705, 7543144 and 157 more].